Dextrans
Mus musculus, Comparative Toxicogenomics Database, MeSH D003911

Interactions in context:
- [Dextrans co-treated with ferrite analog] results in increased expression of IL10 mRNA (PMID 26576301)
- [Dextrans co-treated with ferrite analog] results in decreased expression of IRAK1 mRNA (PMID 26576301)
- [Probenecid binds to Dextrans] inhibits the reaction [Dextran Sulfate results in increased secretion of MPO protein] (PMID 30102254)
- SLC31A2 protein results in decreased uptake of Dextrans (PMID 20930109)
- [Dextrans co-treated with ferrite analog] results in decreased expression of TNFRSF1B mRNA (PMID 26576301)

Effects on cell and tissue processes:
- [Probenecid binds to Dextrans] inhibits the reaction [Dextran Sulfate results in increased leukocyte chemotaxis involved in inflammatory response], in Colon, Intestinal Secretions (PMID 30102254)
- [Probenecid binds to Dextrans] inhibits the reaction [[Dextran Sulfate results in increased leukocyte chemotaxis involved in inflammatory response] which results in increased positive regulation of neutrophil chemotaxis], in Colon, Intestinal Secretions (PMID 30102254)
